RHEA:18133: sulfate adenylyltransferase (part 1 of 2)

Enzyme classification: EC 2.7.7.4, sulfate adenylyltransferase
Equation: sulfate + ATP + H(+) = adenosine 5'-phosphosulfate + diphosphate
Left side:
- sulfate: CHEBI:16189; formula O4S, charge -2; SMILES O=S(=O)([O-])[O-]
- ATP [ATP(4−)]: CHEBI:30616; formula C10H12N5O13P3, charge -4; SMILES Nc1ncnc2c1ncn2[C@@H]1O[C@H](COP(=O)([O-])OP(=O)([O-])OP(=O)([O-])[O-])[C@@H](O)[C@H]1O
- H(+) [hydron]: CHEBI:15378; formula H, charge 1; SMILES [H+]
Right side:
- adenosine 5'-phosphosulfate [5'-adenylyl sulfate(2−)]: CHEBI:58243; formula C10H12N5O10PS, charge -2; SMILES Nc1ncnc2c1ncn2[C@@H]1O[C@H](COP(=O)([O-])OS(=O)(=O)[O-])[C@@H](O)[C@H]1O
- diphosphate [diphosphate(3−)]: CHEBI:33019; formula HO7P2, charge -3; SMILES O=P([O-])([O-])OP(=O)([O-])O
Reaction SMILES (left to right): O=S(=O)([O-])[O-].NC1=NC=NC2=C1N=CN2[C@@H]1O[C@H](COP(=O)([O-])OP(=O)([O-])OP(=O)([O-])[O-])[C@@H](O)[C@H]1O.[H+]>>NC1=NC=NC2=C1N=CN2[C@@H]1O[C@H](COP(=O)([O-])OS(=O)(=O)[O-])[C@@H](O)[C@H]1O.O=P([O-])([O-])OP(=O)([O-])O
Status: approved, chemically balanced.
Gene Ontology function: GO:0004781 sulfate adenylyltransferase (ATP) activity
Cross-references: M-CSA M0287; Reactome R-HSA-174392.5; KEGG R00529; EcoCyc SULFATE-ADENYLYLTRANS-RXN; MetaCyc SULFATE-ADENYLYLTRANS-RXN

Enzymes curated in Swiss-Prot (458 proteins, 347 organisms):
- Arabidopsis thaliana (Mouse-ear cress): APS3, ATP-sulfurylase 3, chloroplastic (O23324; experimental; PMID:7487067); APS2, ATP sulfurylase 2 (Q43870; experimental; PMID:7487067, PMID:8647819, PMID:9536047); APS1, ATP sulfurylase 1, chloroplastic (Q9LIK9; experimental; PMID:8058839, PMID:9880353); APS4, ATP sulfurylase 4, chloroplastic (Q9S7D8; experimental; PMID:10806350)
- Caenorhabditis elegans: pps-1, Bifunctional 3'-phosphoadenosine 5'-phosphosulfate synthase pps-1 (A0A061AE05; experimental; PMID:16497669)
- Entamoeba histolytica (strain ATCC 30459 / HM-1:IMSS / ABRM): AS, Sulfate adenylyltransferase (O76156; physiological direction left-to-right; experimental; PMID:9920405, PMID:19995967)
- Escherichia coli (strain K12): cysD, Sulfate adenylyltransferase subunit 2 (P21156; physiological direction left-to-right; experimental; PMID:2828368, PMID:8003495); cysN, Sulfate adenylyltransferase subunit 1 (P23845; physiological direction left-to-right; experimental; PMID:2828368, PMID:8003495)
- Homo sapiens (Human): PAPSS1, Bifunctional 3'-phosphoadenosine 5'-phosphosulfate synthase 1 (O43252; experimental; PMID:14747722, PMID:9576487, PMID:9648242, PMID:9668121); PAPSS2, Bifunctional 3'-phosphoadenosine 5'-phosphosulfate synthase 2 (O95340; physiological direction left-to-right; curator inference; PMID:11773860, PMID:19474428, PMID:23824674, PMID:25594860)
- Mus musculus (Mouse): Papss2, Bifunctional 3'-phosphoadenosine 5'-phosphosulfate synthase 2 (O88428; physiological direction left-to-right; experimental; PMID:10559207); Papss1, Bifunctional 3'-phosphoadenosine 5'-phosphosulfate synthase 1 (Q60967; experimental; PMID:7493984)
- Pyropia yezoensis (Susabi-nori) (Porphyra yezoensis): atps, Sulfate adenylyltransferase (Q60FC6; experimental)
- Acaryochloris marina (strain MBIC 11017): sat, Sulfate adenylyltransferase (B0BZ94; by sequence model)
- Acinetobacter baumannii (strain AYE): cysD, Sulfate adenylyltransferase subunit 2 (B0V9N5; by sequence model)
- Acinetobacter baumannii (strain SDF): cysD, Sulfate adenylyltransferase subunit 2 (B0VSD7; by sequence model)
- Acinetobacter baylyi (strain ATCC 33305 / BD413 / ADP1): cysD, Sulfate adenylyltransferase subunit 2 (Q6FDA0; by sequence model)
- Aeromonas hydrophila subsp. hydrophila (strain ATCC 7966 / DSM 30187 / BCRC 13018 / CCUG 14551 / JCM 1027 / KCTC 2358 / NCIMB 9240 / NCTC 8049): cysN, Sulfate adenylyltransferase subunit 1 (A0KP35; by sequence model); cysD, Sulfate adenylyltransferase subunit 2 (A0KP36; by sequence model)
- Aeromonas salmonicida (strain A449): cysN, Sulfate adenylyltransferase subunit 1 (A4SRG8; by sequence model); cysD, Sulfate adenylyltransferase subunit 2 (A4SRG9; by sequence model)
- Aeropyrum pernix (strain ATCC 700893 / DSM 11879 / JCM 9820 / NBRC 100138 / K1): sat, Sulfate adenylyltransferase (Q9YCR4)
- Agrobacterium fabrum (strain C58 / ATCC 33970) (Agrobacterium tumefaciens (strain C58)): cysD, Sulfate adenylyltransferase subunit 2 (Q7D0L8; by sequence model); cysN, Sulfate adenylyltransferase subunit 1 (Q8UH69; by sequence model)
- Akkermansia muciniphila (strain ATCC BAA-835 / DSM 22959 / JCM 33894 / BCRC 81048 / CCUG 64013 / CIP 107961 / Muc): cysD, Sulfate adenylyltransferase subunit 2 (B2URN8; by sequence model)
- Alcanivorax borkumensis (strain ATCC 700651 / DSM 11573 / NCIMB 13689 / SK2): sat, Sulfate adenylyltransferase (Q0VRM0; by sequence model)
- Aliarcobacter butzleri (strain RM4018) (Arcobacter butzleri): cysD, Sulfate adenylyltransferase subunit 2 (A8EWR5; by sequence model); cysN, Sulfate adenylyltransferase subunit 1 (A8EWR6; by sequence model)
- Aliivibrio fischeri (strain ATCC 700601 / ES114) (Vibrio fischeri): cysN, Sulfate adenylyltransferase subunit 1 (Q5E830; by sequence model); cysD, Sulfate adenylyltransferase subunit 2 (Q5E831; by sequence model)
- Aliivibrio fischeri (strain MJ11) (Vibrio fischeri): cysD, Sulfate adenylyltransferase subunit 2 (B5FGJ8; by sequence model); cysN, Sulfate adenylyltransferase subunit 1 (B5FGJ9; by sequence model)
- Aliivibrio salmonicida (strain LFI1238) (Vibrio salmonicida (strain LFI1238)): cysD, Sulfate adenylyltransferase subunit 2 (B6ELP2; by sequence model); cysN, Sulfate adenylyltransferase subunit 1 (B6ELP3; by sequence model)
- Alkalilimnicola ehrlichii (strain ATCC BAA-1101 / DSM 17681 / MLHE-1): cysD2, Sulfate adenylyltransferase subunit 2 2 (Q0A653; by sequence model); cysD1, Sulfate adenylyltransferase subunit 2 1 (Q0A977; by sequence model)
- Allochromatium vinosum (strain ATCC 17899 / DSM 180 / NBRC 103801 / NCIMB 10441 / D) (Chromatium vinosum): sat, Sulfate adenylyltransferase (O66036)
- Alteromonas mediterranea (strain DSM 17117 / CIP 110805 / LMG 28347 / Deep ecotype): cysN, Sulfate adenylyltransferase subunit 1 (B4RTW4; by sequence model)
- Aquifex aeolicus (strain VF5): sat/cysC, Probable bifunctional SAT/APS kinase (O67174)
- Archaeoglobus fulgidus (strain ATCC 49558 / DSM 4304 / JCM 9628 / NBRC 100126 / VC-16): sat, Sulfate adenylyltransferase (O28606)
- Aspergillus clavatus (strain ATCC 1007 / CBS 513.65 / DSM 816 / NCTC 3887 / NRRL 1 / QM 1276 / 107): met3, Sulfate adenylyltransferase (A1CJC1; by sequence model)
- Aspergillus fischeri (strain ATCC 1020 / DSM 3700 / CBS 544.65 / FGSC A1164 / JCM 1740 / NRRL 181 / WB 181) (Neosartorya fischeri): met3, Sulfate adenylyltransferase (A1D858; by sequence model)
- Aspergillus fumigatus (strain ATCC MYA-4609 / CBS 101355 / FGSC A1100 / Af293) (Neosartorya fumigata): met3, Sulfate adenylyltransferase (Q4WWN8; by sequence model)
- Aspergillus nidulans (strain FGSC A4 / ATCC 38163 / CBS 112.46 / NRRL 194 / M139) (Emericella nidulans): met3, Sulfate adenylyltransferase (Q12555; by sequence model)
- Aspergillus niger: met3, Sulfate adenylyltransferase (Q8NJN1; by sequence model)
- Aspergillus oryzae (strain ATCC 42149 / RIB 40) (Yellow koji mold): met3, Sulfate adenylyltransferase (Q8NK83; by sequence model)
- Aspergillus terreus: met3, Sulfate adenylyltransferase (P56862; by sequence model)
- Aspergillus terreus (strain NIH 2624 / FGSC A1156): met3, Sulfate adenylyltransferase (Q0CC19; by sequence model)
- Azospirillum brasilense: nodP, Sulfate adenylyltransferase subunit 2 (P28603); nodQ, Bifunctional enzyme NodQ (P28604)
- Azotobacter vinelandii (strain DJ / ATCC BAA-1303): cysD, Sulfate adenylyltransferase subunit 2 (C1DQ71; by sequence model)
- Bacillus anthracis: sat, Sulfate adenylyltransferase (Q81T48; by sequence model)
- Bacillus anthracis (strain A0248): sat, Sulfate adenylyltransferase (C3P517; by sequence model)
- Bacillus anthracis (strain CDC 684 / NRRL 3495): sat, Sulfate adenylyltransferase (C3L9N5; by sequence model)
- Bacillus cereus (strain 03BB102): sat, Sulfate adenylyltransferase (C1EMR9; by sequence model)
- Bacillus cereus (strain AH187): sat, Sulfate adenylyltransferase (B7HKE6; by sequence model)
- Bacillus cereus (strain AH820): sat, Sulfate adenylyltransferase (B7JGQ4; by sequence model)
- Bacillus cereus (strain ATCC 10987 / NRS 248): sat, Sulfate adenylyltransferase (Q73B75; by sequence model)
- Bacillus cereus (strain ATCC 14579 / DSM 31 / CCUG 7414 / JCM 2152 / NBRC 15305 / NCIMB 9373 / NCTC 2599 / NRRL B-3711): sat, Sulfate adenylyltransferase (Q81FZ0; by sequence model)
- Bacillus cereus (strain B4264): sat, Sulfate adenylyltransferase (B7HHH7; by sequence model)
- Bacillus cereus (strain G9842): sat, Sulfate adenylyltransferase (B7INB5; by sequence model)
- Bacillus cereus (strain Q1): sat, Sulfate adenylyltransferase (B9IV12; by sequence model)
- Bacillus cereus (strain ZK / E33L): sat, Sulfate adenylyltransferase (Q63DV8; by sequence model)
- Bacillus cytotoxicus (strain DSM 22905 / CIP 110041 / 391-98 / NVH 391-98): sat, Sulfate adenylyltransferase (A7GMW1; by sequence model)
- Bacillus licheniformis (strain ATCC 14580 / DSM 13 / JCM 2505 / CCUG 7422 / NBRC 12200 / NCIMB 9375 / NCTC 10341 / NRRL NRS-1264 / Gibson 46): sat, Sulfate adenylyltransferase (Q65JT9; by sequence model)
- Bacillus mycoides (strain KBAB4) (Bacillus weihenstephanensis): sat, Sulfate adenylyltransferase (A9VLJ0; by sequence model)
- Bacillus pumilus (strain SAFR-032): sat, Sulfate adenylyltransferase (A8FD24; by sequence model)
- Bacillus subtilis (strain 168): yitA, Probable sulfate adenylyltransferase (O06736); sat, Sulfate adenylyltransferase (O34764)
- Bacillus thuringiensis (strain Al Hakam): sat, Sulfate adenylyltransferase (A0RBN3; by sequence model)
- Bacillus thuringiensis subsp. konkukian (strain 97-27): sat, Sulfate adenylyltransferase (Q6HLD3; by sequence model)
- Bacillus velezensis (strain DSM 23117 / BGSC 10A6 / LMG 26770 / FZB42) (Bacillus amyloliquefaciens subsp. plantarum): sat, Sulfate adenylyltransferase (A7Z4H9; by sequence model)
- Bacteroides fragilis (strain ATCC 25285 / DSM 2151 / CCUG 4856 / JCM 11019 / LMG 10263 / NCTC 9343 / Onslow / VPI 2553 / EN-2): cysN, Sulfate adenylyltransferase subunit 1 (Q5LES3; by sequence model); cysD, Sulfate adenylyltransferase subunit 2 (Q5LES4; by sequence model)
- Bacteroides fragilis (strain YCH46): cysN, Sulfate adenylyltransferase subunit 1 (Q64VQ9; by sequence model); cysD, Sulfate adenylyltransferase subunit 2 (Q64VR0; by sequence model)
- Bacteroides thetaiotaomicron (strain ATCC 29148 / DSM 2079 / JCM 5827 / CCUG 10774 / NCTC 10582 / VPI-5482 / E50): cysN, Sulfate adenylyltransferase subunit 1 (Q8AAP9; by sequence model); cysD, Sulfate adenylyltransferase subunit 2 (Q8AAQ0; by sequence model)
- Baumannia cicadellinicola subsp. Homalodisca coagulata: cysD, Sulfate adenylyltransferase subunit 2 (Q1LTP5; by sequence model)
- Bradyrhizobium sp. (strain BTAi1 / ATCC BAA-1182): cysD, Sulfate adenylyltransferase subunit 2 (A5E8X6; by sequence model)
- Bradyrhizobium sp. (strain ORS 278): cysD, Sulfate adenylyltransferase subunit 2 (A4YYA7; by sequence model)
- Brucella abortus (strain 2308): cysD, Sulfate adenylyltransferase subunit 2 (Q2YP46; by sequence model)
- Brucella abortus biovar 1 (strain 9-941): cysD, Sulfate adenylyltransferase subunit 2 (Q57FI5; by sequence model)
- Brucella anthropi (strain ATCC 49188 / DSM 6882 / CCUG 24695 / JCM 21032 / LMG 3331 / NBRC 15819 / NCTC 12168 / Alc 37) (Ochrobactrum anthropi): cysD, Sulfate adenylyltransferase subunit 2 (A6WVC7; by sequence model)
- Brucella canis (strain ATCC 23365 / NCTC 10854 / RM-666): cysD, Sulfate adenylyltransferase subunit 2 (A9M7D7; by sequence model)
- Brucella melitensis biotype 1 (strain ATCC 23456 / CCUG 17765 / NCTC 10094 / 16M): cysD, Sulfate adenylyltransferase subunit 2 (Q8YEX2; by sequence model)
- Brucella melitensis biotype 2 (strain ATCC 23457): cysD, Sulfate adenylyltransferase subunit 2 (C0RGP5; by sequence model)
- Brucella ovis (strain ATCC 25840 / 63/290 / NCTC 10512): cysD, Sulfate adenylyltransferase subunit 2 (A5VNC5; by sequence model)
- Brucella suis (strain ATCC 23445 / NCTC 10510): cysD, Sulfate adenylyltransferase subunit 2 (B0CJ51; by sequence model)
- Brucella suis biovar 1 (strain 1330): cysD, Sulfate adenylyltransferase subunit 2 (Q8G2W6; by sequence model)
- Buchnera aphidicola subsp. Acyrthosiphon pisum (strain 5A): cysN, Sulfate adenylyltransferase subunit 1 (B8D9K1; by sequence model); cysD, Sulfate adenylyltransferase subunit 2 (B8D9K2; by sequence model)
- Buchnera aphidicola subsp. Acyrthosiphon pisum (strain APS) (Acyrthosiphon pisum symbiotic bacterium): cysN, Sulfate adenylyltransferase subunit 1 (P57498; by sequence model); cysD, Sulfate adenylyltransferase subunit 2 (P57499; by sequence model)
- Buchnera aphidicola subsp. Acyrthosiphon pisum (strain Tuc7): cysN, Sulfate adenylyltransferase subunit 1 (B8D7V3; by sequence model); cysD, Sulfate adenylyltransferase subunit 2 (B8D7V4; by sequence model)
- Burkholderia lata (strain ATCC 17760 / DSM 23089 / LMG 22485 / NCIMB 9086 / R18194 / 383): cysD, Sulfate adenylyltransferase subunit 2 (Q39EM7; by sequence model)
- Candida albicans (strain SC5314 / ATCC MYA-2876) (Yeast): MET3, Sulfate adenylyltransferase (Q9Y872; by sequence model)
- Candida glabrata (strain ATCC 2001 / BCRC 20586 / JCM 3761 / NBRC 0622 / NRRL Y-65 / CBS 138) (Yeast) (Nakaseomyces glabratus): MET3, Sulfate adenylyltransferase (Q6FXQ8; by sequence model)
- Carboxydothermus hydrogenoformans (strain ATCC BAA-161 / DSM 6008 / Z-2901): sat, Sulfate adenylyltransferase (Q3A8R0; by sequence model)
- Caulobacter sp. (strain K31): cysD, Sulfate adenylyltransferase subunit 2 (B0T3J3; by sequence model)
- Caulobacter vibrioides (strain ATCC 19089 / CIP 103742 / CB 15) (Caulobacter crescentus): cysD, Sulfate adenylyltransferase subunit 2 (Q9A881; by sequence model)
- Cavia porcellus (Guinea pig): PAPSS1, Bifunctional 3'-phosphoadenosine 5'-phosphosulfate synthase 1 (O54820; by similarity)
- Cellvibrio japonicus (strain Ueda107) (Pseudomonas fluorescens subsp. cellulosa): cysN, Sulfate adenylyltransferase subunit 1 (B3PII1; by sequence model)
- Cenarchaeum symbiosum (strain A): sat, Sulfate adenylyltransferase (A0RYU6; by sequence model)
- Chaetomium globosum (strain ATCC 6205 / CBS 148.51 / DSM 1962 / NBRC 6347 / NRRL 1970) (Soil fungus): MET3, Sulfate adenylyltransferase (Q2H454; by sequence model)
- Chelativorans sp. (strain BNC1): cysD, Sulfate adenylyltransferase subunit 2 (Q11K42; by sequence model)
- Chlorobaculum tepidum (strain ATCC 49652 / DSM 12025 / NBRC 103806 / TLS) (Chlorobium tepidum): sat, Sulfate adenylyltransferase (Q8KE30; by sequence model)
- Chlorobium chlorochromatii (strain CaD3): sat, Sulfate adenylyltransferase (Q3AQ83; by sequence model)
- Chlorobium phaeobacteroides (strain BS1): sat, Sulfate adenylyltransferase (B3ELG8; by sequence model)
- Chlorobium phaeovibrioides (strain DSM 265 / 1930) (Prosthecochloris vibrioformis (strain DSM 265)): cysD, Sulfate adenylyltransferase subunit 2 (A4SDU0; by sequence model)
- Chloroflexus aurantiacus (strain ATCC 29364 / DSM 637 / Y-400-fl): sat, Sulfate adenylyltransferase (B9LKB9; by sequence model)
- Chloroflexus aurantiacus (strain ATCC 29366 / DSM 635 / J-10-fl): sat, Sulfate adenylyltransferase (A9WFJ2; by sequence model)
- Chromobacterium violaceum (strain ATCC 12472 / DSM 30191 / JCM 1249 / CCUG 213 / NBRC 12614 / NCIMB 9131 / NCTC 9757 / MK): cysN, Sulfate adenylyltransferase subunit 1 (Q7NVN5; by sequence model); cysD, Sulfate adenylyltransferase subunit 2 (Q7NVN6; by sequence model)
- Chromohalobacter israelensis (strain ATCC BAA-138 / DSM 3043 / CIP 106854 / NCIMB 13768 / 1H11) (Chromohalobacter salexigens): cysD2, Sulfate adenylyltransferase subunit 2 2 (Q1QUF8; by sequence model); cysN, Sulfate adenylyltransferase subunit 1 (Q1QUF9; by sequence model); cysD1, Sulfate adenylyltransferase subunit 2 1 (Q1QWX0; by sequence model)
- Citrifermentans bemidjiense (strain ATCC BAA-1014 / DSM 16622 / JCM 12645 / Bem) (Geobacter bemidjiensis): cysD, Sulfate adenylyltransferase subunit 2 (B5EF56; by sequence model)
- Citrobacter koseri (strain ATCC BAA-895 / CDC 4225-83 / SGSC4696): cysN, Sulfate adenylyltransferase subunit 1 (A8ANW5; by sequence model); cysD, Sulfate adenylyltransferase subunit 2 (A8ANW6; by sequence model)
- Coccidioides immitis (strain RS) (Valley fever fungus): MET3, Sulfate adenylyltransferase (Q1EAF9; by sequence model)
- Colwellia psychrerythraea (strain 34H / ATCC BAA-681) (Vibrio psychroerythus): cysN, Sulfate adenylyltransferase subunit 1 (Q482Z9; by sequence model); cysD, Sulfate adenylyltransferase subunit 2 (Q483A0; by sequence model)
- Cronobacter sakazakii (strain ATCC BAA-894) (Enterobacter sakazakii): cysD, Sulfate adenylyltransferase subunit 2 (A7MJ68; by sequence model); cysN, Sulfate adenylyltransferase subunit 1 (A7MJ69; by sequence model)
- Cryptococcus deneoformans (strain B-3501A) (Cryptococcus neoformans var. neoformans serotype D): MET3, Sulfate adenylyltransferase (P0CN05; by sequence model)
- Cryptococcus deneoformans (strain JEC21 / ATCC MYA-565) (Cryptococcus neoformans var. neoformans serotype D): MET3, Sulfate adenylyltransferase (P0CN04; by sequence model)
- Cryptococcus neoformans (strain H99 / ATCC 208821 / CBS 10515 / FGSC 9487) (Cryptococcus neoformans var. grubii serotype A): MET3, Sulfate adenylyltransferase (Q8TG24; by sequence model)
- Debaryomyces hansenii (strain ATCC 36239 / CBS 767 / BCRC 21394 / JCM 1990 / NBRC 0083 / IGC 2968) (Yeast) (Torulaspora hansenii): MET3, Sulfate adenylyltransferase (Q6BSU5; by sequence model)
- Deinococcus deserti (strain DSM 17065 / CIP 109153 / LMG 22923 / VCD115): sat, Sulfate adenylyltransferase (C1CVW9; by sequence model)
- Deinococcus geothermalis (strain DSM 11300 / CIP 105573 / AG-3a): sat, Sulfate adenylyltransferase (Q1IYH9; by sequence model)
- Deinococcus radiodurans (strain ATCC 13939 / DSM 20539 / JCM 16871 / CCUG 27074 / LMG 4051 / NBRC 15346 / NCIMB 9279 / VKM B-1422 / R1): sat, Sulfate adenylyltransferase (P56864)
- Desulfatibacillum aliphaticivorans: sat, Sulfate adenylyltransferase (B8FB52; by sequence model)
- Desulforamulus reducens (strain ATCC BAA-1160 / DSM 100696 / MI-1) (Desulfotomaculum reducens): sat, Sulfate adenylyltransferase (A4J272; by sequence model)
- Desulforudis audaxviator (strain MP104C): sat, Sulfate adenylyltransferase (B1I3M7; by sequence model)
- Desulfovibrio desulfuricans (strain ATCC 27774 / DSM 6949 / MB): sat, Sulfate adenylyltransferase (B8J4A8; by sequence model)
- Ectopseudomonas mendocina (strain ymp) (Pseudomonas mendocina): cysD, Sulfate adenylyltransferase subunit 2 (A4XQP2; by sequence model)
- Enterobacter sp. (strain 638): cysD, Sulfate adenylyltransferase subunit 2 (A4WDV7; by sequence model)
- Eremothecium gossypii (strain ATCC 10895 / CBS 109.51 / FGSC 9923 / NRRL Y-1056) (Yeast) (Ashbya gossypii): MET3, Sulfate adenylyltransferase (Q74ZF6; by sequence model)
- Erwinia tasmaniensis (strain DSM 17950 / CFBP 7177 / CIP 109463 / NCPPB 4357 / Et1/99): cysN, Sulfate adenylyltransferase subunit 1 (B2VG01; by sequence model); cysD, Sulfate adenylyltransferase subunit 2 (B2VG02; by sequence model)
- Escherichia coli (strain 55989 / EAEC): cysN, Sulfate adenylyltransferase subunit 1 (B7LEG9; by sequence model); cysD, Sulfate adenylyltransferase subunit 2 (B7LEH0; by sequence model)
- Escherichia coli (strain ATCC 8739 / DSM 1576 / NBRC 3972 / NCIMB 8545 / WDCM 00012 / Crooks): cysD, Sulfate adenylyltransferase subunit 2 (B1IUS7; by sequence model); cysN, Sulfate adenylyltransferase subunit 1 (B1IUS8; by sequence model)
- Escherichia coli (strain K12 / DH10B): cysN, Sulfate adenylyltransferase subunit 1 (B1XCS7; by sequence model); cysD, Sulfate adenylyltransferase subunit 2 (B1XCS8; by sequence model)
- Escherichia coli (strain K12 / MC4100 / BW2952): cysN, Sulfate adenylyltransferase subunit 1 (C4ZZQ5; by sequence model); cysD, Sulfate adenylyltransferase subunit 2 (C4ZZQ6; by sequence model)
- Escherichia coli (strain SE11): cysN, Sulfate adenylyltransferase subunit 1 (B6I6E1; by sequence model); cysD, Sulfate adenylyltransferase subunit 2 (B6I6E2; by sequence model)
- Escherichia coli (strain SMS-3-5 / SECEC): cysN, Sulfate adenylyltransferase subunit 1 (B1LQ72; by sequence model); cysD, Sulfate adenylyltransferase subunit 2 (B1LQ73; by sequence model)
- Escherichia coli (strain UTI89 / UPEC): cysD, Sulfate adenylyltransferase subunit 2 (Q1R7T9; by sequence model); cysN, Sulfate adenylyltransferase subunit 1 (Q1R7U0; by sequence model)
- Escherichia coli O127:H6 (strain E2348/69 / EPEC): cysN, Sulfate adenylyltransferase subunit 1 (B7UHH0; by sequence model); cysD, Sulfate adenylyltransferase subunit 2 (B7UHH1; by sequence model)
- Escherichia coli O139:H28 (strain E24377A / ETEC): cysN, Sulfate adenylyltransferase subunit 1 (A7ZQJ5; by sequence model); cysD, Sulfate adenylyltransferase subunit 2 (A7ZQJ6; by sequence model)
- Escherichia coli O157:H7: cysD, Sulfate adenylyltransferase subunit 2 (Q8X7X4; by sequence model); cysN, Sulfate adenylyltransferase subunit 1 (Q8X7X7; by sequence model)
- Escherichia coli O157:H7 (strain EC4115 / EHEC): cysN, Sulfate adenylyltransferase subunit 1 (B5Z3B3; by sequence model); cysD, Sulfate adenylyltransferase subunit 2 (B5Z3B4; by sequence model)
- Escherichia coli O17:K52:H18 (strain UMN026 / ExPEC): cysN, Sulfate adenylyltransferase subunit 1 (B7N6Y1; by sequence model); cysD, Sulfate adenylyltransferase subunit 2 (B7N6Y2; by sequence model)
- Escherichia coli O1:K1 / APEC: cysN, Sulfate adenylyltransferase subunit 1 (A1AEU5; by sequence model); cysD, Sulfate adenylyltransferase subunit 2 (A1AEU6; by sequence model)
- Escherichia coli O45:K1 (strain S88 / ExPEC): cysN, Sulfate adenylyltransferase subunit 1 (B7MKM5; by sequence model); cysD, Sulfate adenylyltransferase subunit 2 (B7MKM6; by sequence model)
- Escherichia coli O6:H1 (strain CFT073 / ATCC 700928 / UPEC): cysD, Sulfate adenylyltransferase subunit 2 (Q8FEJ0; by sequence model); cysN, Sulfate adenylyltransferase subunit 1 (Q8FEJ1; by sequence model)
- Escherichia coli O6:K15:H31 (strain 536 / UPEC): cysD, Sulfate adenylyltransferase subunit 2 (Q0TEA6; by sequence model); cysN, Sulfate adenylyltransferase subunit 1 (Q0TEA7; by sequence model)
- Escherichia coli O7:K1 (strain IAI39 / ExPEC): cysN, Sulfate adenylyltransferase subunit 1 (B7NT95; by sequence model); cysD, Sulfate adenylyltransferase subunit 2 (B7NT96; by sequence model)
- Escherichia coli O8 (strain IAI1): cysN, Sulfate adenylyltransferase subunit 1 (B7LXG3; by sequence model); cysD, Sulfate adenylyltransferase subunit 2 (B7LXG4; by sequence model)
- Escherichia coli O81 (strain ED1a): cysN, Sulfate adenylyltransferase subunit 1 (B7MZ52; by sequence model); cysD, Sulfate adenylyltransferase subunit 2 (B7MZ53; by sequence model)
- Escherichia coli O9:H4 (strain HS): cysN, Sulfate adenylyltransferase subunit 1 (A8A3N0; by sequence model); cysD, Sulfate adenylyltransferase subunit 2 (A8A3N1; by sequence model)
- Escherichia fergusonii (strain ATCC 35469 / DSM 13698 / CCUG 18766 / IAM 14443 / JCM 21226 / LMG 7866 / NBRC 102419 / NCTC 12128 / CDC 0568-73): cysD, Sulfate adenylyltransferase subunit 2 (B7LWK3; by sequence model); cysN, Sulfate adenylyltransferase subunit 1 (B7LWK4; by sequence model)
- Francisella tularensis subsp. novicida (strain ATCC 15482 / CCUG 33449 / U112): cysN, Sulfate adenylyltransferase subunit 1 (A0Q6F0; by sequence model)
- Francisella tularensis subsp. tularensis (strain FSC 198): cysN, Sulfate adenylyltransferase subunit 1 (Q14HG2; by sequence model)
- Francisella tularensis subsp. tularensis (strain SCHU S4 / Schu 4): cysN, Sulfate adenylyltransferase subunit 1 (Q5NG10; by sequence model)
- Francisella tularensis subsp. tularensis (strain WY96-3418): cysN, Sulfate adenylyltransferase subunit 1 (A4IXZ5; by sequence model)
- Geobacillus kaustophilus (strain HTA426): sat, Sulfate adenylyltransferase (Q5L2Y0; by sequence model)
- Geobacillus sp. (strain WCH70): sat, Sulfate adenylyltransferase (C5D5A6; by sequence model)
- Geobacillus thermodenitrificans (strain NG80-2): sat, Sulfate adenylyltransferase (A4IKB5; by sequence model)
- Geobacter metallireducens (strain ATCC 53774 / DSM 7210 / GS-15): cysD, Sulfate adenylyltransferase subunit 2 (Q39RP7; by sequence model)
- Geobacter sp. (strain M21): cysD, Sulfate adenylyltransferase subunit 2 (C6E751; by sequence model)
- Geotalea daltonii (strain DSM 22248 / JCM 15807 / FRC-32) (Geobacter daltonii): cysD, Sulfate adenylyltransferase subunit 2 (B9M197; by sequence model)
- Geotalea uraniireducens (strain Rf4) (Geobacter uraniireducens): cysD, Sulfate adenylyltransferase subunit 2 (A5G8G3; by sequence model)
- Gibberella zeae (strain ATCC MYA-4620 / CBS 123657 / FGSC 9075 / NRRL 31084 / PH-1) (Wheat head blight fungus) (Fusarium graminearum): MET3, Sulfate adenylyltransferase (Q4I1N3; by sequence model)
- Gillisella ampelina (strain ATCC BAA-846 / DSM 112012 / S4) (Agrobacterium vitis): cysD, Sulfate adenylyltransferase subunit 2 (B9JT86; by sequence model)
- Gloeobacter violaceus (strain ATCC 29082 / PCC 7421): sat, Sulfate adenylyltransferase (Q7NLN7; by sequence model)
- Hahella chejuensis (strain KCTC 2396): cysD, Sulfate adenylyltransferase subunit 2 (Q2SBG0; by sequence model)
- Halorhodospira halophila (strain DSM 244 / SL1) (Ectothiorhodospira halophila (strain DSM 244 / SL1)): cysD, Sulfate adenylyltransferase subunit 2 (A1WZK4; by sequence model)
- Halothermothrix orenii (strain H 168 / OCM 544 / DSM 9562): sat, Sulfate adenylyltransferase (B8D0S5; by sequence model)
- Hyperthermus butylicus (strain DSM 5456 / JCM 9403 / PLM1-5): sat, Sulfate adenylyltransferase (A2BMW0; by sequence model)
- Hyphomonas neptunium (strain ATCC 15444): cysD, Sulfate adenylyltransferase subunit 2 (Q0C438; by sequence model)
- Ignicoccus hospitalis (strain KIN4/I / DSM 18386 / JCM 14125): sat, Sulfate adenylyltransferase (A8AB48; by sequence model)
- Klebsiella pneumoniae subsp. pneumoniae (strain ATCC 700721 / MGH 78578): cysD, Sulfate adenylyltransferase subunit 2 (A6TD44; by sequence model)
- Klebsiella variicola (strain 342) (Klebsiella pneumoniae): cysD, Sulfate adenylyltransferase subunit 2 (B5XV29; by sequence model)
- Kluyveromyces lactis (strain ATCC 8585 / CBS 2359 / DSM 70799 / NBRC 1267 / NRRL Y-1140 / WM37) (Yeast) (Candida sphaerica): MET3, Sulfate adenylyltransferase (Q6CNU6; by sequence model)
- Lactiplantibacillus plantarum (strain ATCC BAA-793 / NCIMB 8826 / WCFS1) (Lactobacillus plantarum): sat, Sulfate adenylyltransferase (Q88X61; by sequence model)
- Laribacter hongkongensis (strain HLHK9): cysN, Sulfate adenylyltransferase subunit 1 (C1D890; by sequence model)
- Lysinibacillus sphaericus (strain C3-41): sat, Sulfate adenylyltransferase (B1HXC8; by sequence model)
- Magnetococcus marinus (strain ATCC BAA-1437 / JCM 17883 / MC-1): cysD, Sulfate adenylyltransferase subunit 2 (A0L6E2; by sequence model)
- Maricaulis maris (strain MCS10) (Caulobacter maris): cysD, Sulfate adenylyltransferase subunit 2 (Q0ALV0; by sequence model)
- Marinobacter nauticus (strain ATCC 700491 / DSM 11845 / VT8) (Marinobacter aquaeolei): cysD1, Sulfate adenylyltransferase subunit 2 1 (A1U3Y0; by sequence model); cysD2, Sulfate adenylyltransferase subunit 2 2 (A1U490; by sequence model)
- Marinomonas sp. (strain MWYL1): cysD, Sulfate adenylyltransferase subunit 2 (A6VXC5; by sequence model)
- Mesorhizobium japonicum (strain LMG 29417 / CECT 9101 / MAFF 303099) (Mesorhizobium loti (strain MAFF 303099)): cysD, Sulfate adenylyltransferase subunit 2 (Q985Q5; by sequence model)
- Methylobacterium nodulans (strain LMG 21967 / CNCM I-2342 / ORS 2060): cysD, Sulfate adenylyltransferase subunit 2 (B8IRX8; by sequence model)
- Methylobacterium radiotolerans (strain ATCC 27329 / DSM 1819 / JCM 2831 / NBRC 15690 / NCIMB 10815 / 0-1): cysD, Sulfate adenylyltransferase subunit 2 (B1LSA1; by sequence model)
- Methylobacterium sp. (strain 4-46): cysD, Sulfate adenylyltransferase subunit 2 (B0U8Y5; by sequence model)
- Methylococcus capsulatus (strain ATCC 33009 / NCIMB 11132 / Bath): cysD, Sulfate adenylyltransferase subunit 2 (Q604B7; by sequence model)
- Methylorubrum extorquens (strain CM4 / NCIMB 13688) (Methylobacterium extorquens): cysN, Sulfate adenylyltransferase subunit 1 (B7L0X9; by sequence model); cysD, Sulfate adenylyltransferase subunit 2 (B7L0Y0; by sequence model)
